Organism: Mus musculus
Source: miRTarBase
Content: experimentally tested microRNA to target interactions; genes are those of the organism named

Repressed targets with strong evidence (2):
- Nanog (Nanog homeobox): qRT-PCR, Luciferase reporter assay, Western blot (site CCTGAGGCTGACAAGGGCCCT, GGTCTGATTCAGAAGGGCTCA); PMID 18806776
- Tmed9 (transmembrane p24 trafficking protein 9): Luciferase reporter assay (site GCAGTGCACAAAAGGGGCCCA); PMID 22114321

Weak evidence from HITS-CLIP, PMID 21258322 (5):
- Atpaf2 (ATP synthase mitochondrial F1 complex assembly factor 2)
- Prlr (prolactin receptor)
- Slc7a1 (solute carrier family 7 (cationic amino acid transporter, y+ system), member 1)
- Vmn1r58 (vomeronasal 1 receptor 58)
- Zfp300 (zinc finger protein 300)

Weak evidence from HITS-CLIP, PMID 23597149 (1):
- Grk1 (G protein-coupled receptor kinase 1)

microRNA: mmu-miR-296-5p
